MNXR184198: reaction in the MetaNetX namespace

Reaction: (S)-beta-macrocarpene (MNXM4209) + 3 Reduced flavin (MNXM728242) + 3 O2 (MNXM735438) = 3 Flavin (MNXM729101) + zealexin A1 (MNXM7886) + 4 H2O (WATER)
Not balanced or not checked.
Compounds:
- (S)-beta-macrocarpene (MNXM4209; chebi:61344), C15H24, charge 0, SMILES CC1=CC[C@@H](C2=CCCC(C)(C)C2)CC1
- Reduced flavin (MNXM728242; seedM:cpd21035), C12H11N4O2*, charge 0, SMILES [*]N1C2=CC(C)=C(C)C=C2NC2C(=O)NC(=O)N=C21
- O2 (MNXM735438; chebi:15379), O2, charge 0, SMILES O=O
- Flavin (MNXM729101; seedM:cpd11630), C12H9N4O2*, charge 0, SMILES [*]N1C2=CC(C)=C(C)C=C2N=C2C(=O)NC(=O)N=C21
- zealexin A1 (MNXM7886; chebi:141852), C15H21O2, charge -1, SMILES CC1(C)CCC=C([C@@H]2CC=C(C(=O)[O-])CC2)C1
- H2O (WATER; mnx:WATER), H2O, charge 0, SMILES [H]O[H]
EC numbers: 1.14.14.ce

The same reaction in each source database:
- ModelSEED rxn41696: 3 O2 + (S)-beta-Macrocarpene + 3 Reduced flavin = 4 H2O + 4 H+ + 3 Flavin + 4-(5,5-dimethylcyclohex-1-en-1-yl)-cyclohex-1-ene-1-carboxylic acid
